Organism: Homo sapiens
Source: CORUM
Cell line: SHSY-5Y cells
Purification: gst pull down
Reference: PMID 15086532

Subunits (2):
- CHRM2 (cholinergic receptor muscarinic 2): Muscarinic acetylcholine receptor M2
- GPRASP2 (G protein-coupled receptor associated sorting protein 2): G-protein coupled receptor-associated sorting protein 2

Complex: CHRM2-GPRASP2 complex
GPCR-associated sorting proteins (GASPs) play an important role in the post-endocytic sorting of GPCRs. They mediate the degradation or recycling pathway, and regulate cell signaling transduction and other biological processes (PMID: 32952108).
Functions: G protein-coupled receptor signaling pathway; G protein-coupled acetylcholine receptor signaling pathway
